Organism: Homo sapiens
Source: CORUM
Cell line: HEK-293 cells
Purification: coimmunoprecipitation
Reference: PMID 24006261

Subunits (4):
- ITGB3 (integrin subunit beta 3): Integrin beta-3
- ITGAV (integrin subunit alpha V): Integrin alpha-V
- MMP14 (matrix metallopeptidase 14): Matrix metalloproteinase-14
- ADAM12 (ADAM metallopeptidase domain 12): Disintegrin and metalloproteinase domain-containing protein 12

Complex: ADAM12-alphaVbeta3-integrin-MMP-14 complex
Functions: regulation of apoptotic process
